General overview of the class I PI3K signaling pathway
PI3K at the crossroads of tumor angiogenesis signaling pathways. Adriana Soler, et al. Mol Cell Oncol. 2015 Apr-Jun;2(2):e975624. PMC4905058, Figure 2

General overview of the class I PI3K signaling pathway. The PH domain-containing proteins can be divided into 3 groups: kinases, adaptor proteins, and GAPs and GEFs. Although the role of kinases has been extensively studied, little attention has been paid to how adaptor proteins or GAPs and GEFs drive PI3K cell functions, especially in cancer. The PI3K effector AKT is a master kinase that activates or inhibits a plethora of proteins by phosphorylation; one of its targets is mTORC1. A variety of compounds have been developed to inhibit different nodes of the PI3K/Akt/mTOR signaling axis, including PI3K inhibitors (subdivided based on their selectivity into pan-PI3K-mTOR inhibitors, pan-PI3K inhibitors, and isoform-specific inhibitors), AKT inhibitors (allosteric inhibitors and catalytic inhibitors), and mTOR inhibitors (allosteric inhibitors, commonly known as rapalogues, and mTOR catalytic inhibitors).

Text mining of the figure suggests these Homo sapiens genes: C2, TSC2, RHEB, BTK, BAD, GAB1, GAB2, RHOA
